iEC042_1314: Methylglyoxal Metabolism
Organism: Escherichia coli 042
9 reactions and 8 genes.

- Aminoacetone + H2O + O2 => Hydrogen peroxide + Methylglyoxal + Ammonium in the cytosol. Aminoacetone:oxygen oxidoreductase(deaminating)(flavin-containing) (EC 1.4.3.4, 1.4.3.21, 1.4.3.6), no gene assigned.
- H+ + Methylglyoxal + NADPH => Acetol cytosol + NADP+ in the cytosol. Aldose reductase (methylglyoxal) (EC 1.1.1.-), encoded by dkgA [EC042_3301] or dkgB [EC042_0200] or EC042_1947 or EC042_3292.
- H2O + Methylglyoxal => H+ + D-Lactate in the cytosol. Glyoxalase III (EC 4.2.1.130), no gene assigned.
- H+ + Methylglyoxal + NADH => D-Lactaldehyde + NAD+ in the cytosol. D-Lactaldehyde:NAD+ 1-oxidoreductase (EC 1.1.1.79, 1.1.1.78), encoded by gldA [EC042_4321].
- H+ + D-Lactaldehyde + NADH <=> (R)-Propane-1,2-diol + NAD+ in the cytosol. Lacaldehyde reductase (R-propane-1,2-diol forming) (EC 1.1.1.77), no gene assigned.
- H+ + Methylglyoxal + NADPH => L-Lactaldehyde + NADP+ in the cytosol. L-Lactaldehyde:NADP+ 1-oxidoreductase (EC 1.1.1.283, 1.2.1.49), no gene assigned.
- Reduced glutathione + Methylglyoxal => (R)-S-Lactoylglutathione in the cytosol. Lactoylglutathione lyase (EC 4.4.1.5), encoded by gloA [EC042_1820].
- H2O + (R)-S-Lactoylglutathione => Reduced glutathione + H+ + D-Lactate in the cytosol. Hydroxyacylglutathione hydrolase (EC 3.1.2.6), encoded by gloB [EC042_0205].
- Dihydroxyacetone phosphate => Methylglyoxal + Phosphate in the cytosol. Methylglyoxal synthase (EC 4.2.3.3), encoded by mgsA [EC042_1049].